S-adenosyl-L-methionine biosynthesis in Suaeda salsa (Narrow-saline seepweed) (Chenopodium salsum)

Class: Amino-acid biosynthesis

Sub-pathway: S-adenosyl-L-methionine from L-methionine
Step 1 of 1: S-adenosylmethionine synthase 2, gene METK2, UniProt Q9FPL6, EC 2.5.1.6
  L-methionine + ATP + H2O = S-adenosyl-L-methionine + phosphate + diphosphate [RHEA:21080]
  Cofactors: Mn(2+), Mg(2+), Co(2+), K(+)
  Location: Cytoplasm
  Function: Catalyzes the formation of S-adenosylmethionine from methionine and ATP. The reaction comprises two steps that are both catalyzed by the same enzyme: formation of S-adenosylmethionine (AdoMet) and triphosphate, and subsequent hydrolysis of the triphosphate.
  Evidence for the pathway: by similarity
